Organism: Homo sapiens

Regulation collected from pathway and interaction resources:
- CEBPA (CCAAT/enhancer-binding protein alpha) activates [this gene product] [SPIKE; PMID 15676205]
- ITGAM (Integrin alpha-M) inhibits [this gene product] [LMPID, Wang; PMID 12824186]
- KRT1 (Keratin, type II cytoskeletal 1) activates [this gene product] [SIGNOR; PMID 17591979]
- RARA (Retinoic acid receptor alpha) acts on [this gene product] [SPIKE; PMID 8662930]
- RUNX1 (Runt-related transcription factor 1) activates [this gene product] [KEGG, SPIKE; PMID 15676205]
- Signalling regulators without a cited paper, each activates [this gene product]: CRP, CSF2, F2RL1, IL12B, IL12RB1, IL23A, IL23R, IL3, JAK2, MYB, TYK2 [Wang]
- Signalling regulators without a cited paper, each inhibits [this gene product]: SAA1 [Wang]
- SP1 (Transcription factor Sp1) induces transcription of [this gene product] [DoRothEA-A, ExTRI, HTRI, HTRIdb, TRRUST, DoRothEA confidence A; PMID 12057865, 17521322, 8662930]
- CEBPA (CCAAT/enhancer-binding protein alpha) induces transcription of [this gene product] [ExTRI, NTNU.Curated, ReMap, RegNetwork, TRED, DoRothEA confidence B; PMID 18363963]
- MYC (Myc proto-oncogene protein) induces transcription of [this gene product] [DoRothEA-A, HTRI, HTRIdb, RegNetwork, TRED, DoRothEA confidence A; PMID 12695333]
- MYCN (N-myc proto-oncogene protein) induces transcription of [this gene product] [ExTRI, NTNU.Curated; PMID 23554972]
- NR1H3 (Oxysterols receptor LXR-alpha) induces transcription of [this gene product] [ExTRI, NTNU.Curated; PMID 16956579]
- PPARA (Peroxisome proliferator-activated receptor alpha) induces transcription of [this gene product] [ExTRI, NTNU.Curated; PMID 16956579]
- PPARG (Peroxisome proliferator-activated receptor gamma) induces transcription of [this gene product] [ExTRI, NTNU.Curated; PMID 14668325]
- RARA (Retinoic acid receptor alpha) induces transcription of [this gene product] [PAZAR, TFactS, DoRothEA confidence D; PMID 16675706]
- RUNX1 (Runt-related transcription factor 1) induces transcription of [this gene product] [TRRUST, DoRothEA confidence D; PMID 11023523]
- RUNX2 (Runt-related transcription factor 2) represses transcription of [this gene product] [NTNU.Curated; PMID 19179305]
- RXRA (Retinoic acid receptor RXR-alpha) induces transcription of [this gene product] [NTNU.Curated; PMID 16956579]
- SPI1 (Transcription factor PU.1) induces transcription of [this gene product] [ExTRI, RegNetwork, TFactS, TFe, TRED, DoRothEA confidence A; PMID 23554972]
- Transcription factors without a cited paper, each represses transcription of [this gene product]: HDAC1+NCOR1+SIN3A, HDAC2+NCOR1+SIN3A [KEGG-MEDICUS]
- Small molecules without a cited paper, each acts on [this gene product]: 3397, 657237 [CancerDrugsDB]
- Binding partners, no direction known: CP [HINT, HPRD; PMID 23843990, 9097926]; [this gene product] [HINT, HPRD; PMID 10766826, 11705390, 1320128, 19608745, 21880720, 22352991, 23843990, 24194519, 30108726, 30613322, 33007547, 33811992, 36005476, 36048150, 36150500, 7840679, 8037771, 8718890]

Intercellular roles and location: extracellular, intracellular, receptor, transmembrane

Target: MPO
Identifier: P05164
Protein name: Myeloperoxidase